Olfr1262 (MGI:MGI:3031096)
GO-CAM causal activity model. Organism: Mus musculus.

Annotated activities:
- Or4c127 acts causally upstream of or within sensory perception of smell [sequence alignment: PMID 14611657]
- Or4c127 acts causally upstream of or within G protein-coupled receptor signaling pathway [sequence alignment: PMID 14611657]
- Or4c127 has olfactory receptor activity [sequence alignment: PMID 14611657]
Other statements:
- Or4c127 (located in membrane) [sequence alignment: PMID 14611657]